Biosynthesis of actinoallolide A in Actinoallomurus fulvus

Organism: Actinoallomurus fulvus (NCBI taxon 478108)
Biosynthetic class: PKS
Locus: LC326402.1, positions 1-56721
Annotation: completeness unknown, quality questionable.

Compounds
- actinoallolide A: C32H52O8, 564.3662 Da; SMILES CCC1C(=O)C2(C)CC(C)=CCC(OC(=O)CC1(O)O2)C(C)C(O)C(C)CC(C)=CC(C)C(O)C(C)C(=O)CC; database ids npatlas:NPA09490

Genes, in cluster order
- BBA66509.1 (406 aa, + strand): imidazolonepropionase
- aalD (BBA66510.1; 471 aa, + strand): crotonyl-CoA carboxylase/reductase. predicted role: biosynthetic, additional; domain order PKS_ER
- aalA1 (BBA66511.1; 5403 aa, + strand): type I polyketide synthase. predicted role: biosynthetic; domain order PKS_KS(Hybrid-KS) - PKS_AT - ACP - PKS_KS(Modular-KS) - PKS_AT - PKS_KR - PKS_PP - PKS_KS(Modular-KS) - PKS_AT - PKS_KR - ACP - PKS_KS(Modular-KS) - PKS_AT - PKS_DH - PKS_KR - ACP - PKS_Docking_Cterm
- aalA2 (BBA66512.1; 6457 aa, + strand): type I polyketide synthase. predicted role: biosynthetic; domain order PKS_Docking_Nterm - PKS_KS(Modular-KS) - PKS_AT - PKS_DH - PKS_ER - PKS_KR - PKS_PP - PKS_KS(Modular-KS) - PKS_AT - PKS_KR - ACP - PKS_KS(Modular-KS) - PKS_AT - PKS_KR - PKS_PP - PKS_KS(Modular-KS) - PKS_AT - PKS_DH - PKS_KR - PKS_PP - PKS_Docking_Cterm
- aalA3 (BBA66513.1; 4294 aa, + strand): type I polyketide synthase. predicted role: biosynthetic; domain order PKS_Docking_Nterm - PKS_KS(Modular-KS) - PKS_AT - PKS_DH - PKS_ER - PKS_KR - ACP - PKS_KS(Modular-KS) - PKS_AT - ACP - PKS_KS(Modular-KS) - PKS_AT - PKS_PP - Thioesterase
- aalB (BBA66514.1; 392 aa, + strand): cytochrome P450. predicted role: biosynthetic, additional; domains p450
- aalC (BBA66515.1; 535 aa, - strand): acyl-CoA dehydrogenase. predicted role: biosynthetic, additional; domains Acyl-CoA_dh_M, Acyl-CoA_dh_1
- aalR (BBA66516.1; 204 aa, - strand): TetR family transcriptional regulator. predicted role: regulatory
- BBA66517.1 (202 aa, - strand): hypothetical protein
- BBA66518.1 (266 aa, - strand): CHAP domain-containing protein

References: PMID 29679043